Pathway: lipopolysaccharide biosynthesis
Organism: Bordetella parapertussis (strain 12822 / ATCC BAA-587 / NCTC 13253)

Class: Bacterial outer membrane biogenesis

Member: 2-dehydro-3-deoxyphosphooctonate aldolase, gene kdsA (BPP3254), UniProt Q7W5N7, EC 2.5.1.55
  D-arabinose 5-phosphate + phosphoenolpyruvate + H2O = 3-deoxy-alpha-D-manno-2-octulosonate-8-phosphate + phosphate [RHEA:14053]
  Location: Cytoplasm
  Evidence for the pathway: by sequence model
Member: 3-deoxy-manno-octulosonate cytidylyltransferase, gene kdsB (BPP2561), UniProt Q7W7F9, EC 2.7.7.38
  3-deoxy-alpha-D-manno-oct-2-ulosonate + CTP = CMP-3-deoxy-beta-D-manno-octulosonate + diphosphate [RHEA:23448]
  Location: Cytoplasm
  Function: Activates KDO (a required 8-carbon sugar) for incorporation into bacterial lipopolysaccharide in Gram-negative bacteria.
  Evidence for the pathway: by sequence model
